SAR1A (SAR1 homolog A (S. cerevisiae))
Signalling relations curated in SPIKE. Organism: Homo sapiens.

- Interacts with: VHL (Y2H) [PMID 17145710]; MCC (Y2H) [PMID 17145710]; EIF1B (Y2H) [PMID 17145710]; IKBKE (Y2H) [PMID 17145710]; HLA-B (Y2H) [PMID 17145710]; ATXN1 (IP) [PMID 16713569]; TRAF6 (Y2H) [PMID 17145710]; EPB41 (Y2H) [PMID 17145710]